SWD3 (SGD:S000000379)
Organism: Saccharomyces cerevisiae S288C
Type: Gene Ontology causal activity model

Annotated activities:
- SWD3 acts in subtelomeric heterochromatin formation [mutant phenotype: PMID 11752412]
- SWD3 acts in telomere maintenance [mutant phenotype: PMID 11742990]
- SWD3 acts in regulation of meiotic DNA double-strand break formation [mutant phenotype: PMID 23246437]
Other statements:
- SWD3 (contributes to histone H3K4 methyltransferase activity) [direct assay: PMID 11805083]
- SWD3 (part of Set1C/COMPASS complex) [physical interaction: PMID 11752412]